Acrbp (MGI:MGI:1859515)
Organism: Mus musculus
Type: Gene Ontology causal activity model

Annotated activities:
- Acrbp acts causally upstream of or within spermatid development [PMID 8144514]
- Acrbp has peptidase activator activity [PMID 8144514]
- Acrbp has protein binding; input Acr [PMID 23426433]
Other statements:
- Acrbp (located in acrosomal vesicle (part of spermatid)) [PMID 23426433]
- Acrbp (located in acrosomal vesicle (part of spermatocyte)) [PMID 23426433]
- Acrbp (located in acrosomal vesicle) [PMID 8144514]
- PR:000045361 (located in cytoplasmic vesicle (part of epididymis; part of sperm)) [PMID 23426433]